Possible Homo sapiens genes, matched automatically to the figure's text: BUB1B, CDC25B, CDC6, CDC25A, CDC20, CDC7, CDK2, CREBBP, CDK7, CHEK1, CHEK2, E2F4, ESPL1, HDAC1, FZR1, DBF4, E2F1, MCM2, MCM4, MCM3, MCM5, MCM6, MDM2, PKMYT1, SFN, PRKDC, PLK1, SMC1A, SMC1B, DFFB, DFFA, CHUK, BID, IRAK3, ATM, BAX, CCND2, CDC16, CCND3, CDKN2B, CDKN1A, CDKN1B, CDKN2D, CASP6, CASP7, BIRC3, BAD, APAF1, CAPN2, CASP8, CASP12, IL1R1, ENDOG, FAS, MAP3K14, IRAK2, RIPK1, NFKBIA, RELA, MYD88, TRADD, TNFRSF1A, TNFRSF10B, RB1, RBL1
Possible Mus musculus genes, matched automatically to the figure's text: Bub1b, Cdc25b, Cdc6, Cdc25a, Cdc20, Cdc7, Cdk2, Crebbp, Cdk7, Chek1, Chek2, E2f4, Espl1, Hdac1, Fzr1, Dbf4, E2f1, Mcm2, Mcm4, Mcm3, Mcm5, Mcm6, Mdm2, Mcm7, Pkmyt1, Sfn, Prkdc, Plk1, Smc1a, Smc1b, Dffb, Dffa, Trp53, Chuk, Bid, Irak3, Atm, Bax, Ccnd2, Cdc16, Ccnd3, Cdkn2b, Cdkn1a, Cdkn1b, Cdkn2d, Casp6, Casp7, Birc3, Bad, Apaf1, Capn2, Casp8, Casp12, Csf2rb2, Il1r1, Endog, Fas, Map3k14, Irak2, Ripk1, Nfkbia, Rela, Myd88, Tradd, Tnfrsf1a, Tnfrsf10b, Rb1, Rbl1

Caption: The images depict day 0 (undifferentiated ES cells), day 4 and day 10 of differentiation. Each box in a pathway box represents a gene or gene family that can be visualized by marking the box during animation. The different family members are represented with juxtaposed vertical rectangles within the same box. For genes having multiple probe sets in the Affymetrix microarray, the corresponding gene rectangle is divided horizontally with each line depicting the expression level of an individual probe set. Red color marks expressed genes and green color indicates absence of detectable expression. Color intensity reflects expression levels. The table below lists the genes from the Cell Cycle and Apoptosis KEGG pathways that are expressed at day 0 and day 10. ORC: origin of replication complex; MCM: mini-chromosome maintenance.
Paper: The FunGenES Database: A Genomics Resource for Mouse Embryonic Stem Cell Differentiation. Herbert Schulz, et al. PLoS One. 2009;4(9):e6804. PMC2731164, F7
Pathway figure: Embryonic Stem Cell Differentiation
